Organism: Arabidopsis thaliana
Source: GreenCells
Tissue: root

Published markers (2):
- HIPP20 (Heavy metal transport/detoxification superfamily protein): HIPP20; https://doi.org/10.1016/j.devcel.2022.01.008
- SHY2 (AUX/IAA transcriptional regulator family protein): SHY2; https://doi.org/10.1016/j.devcel.2022.01.008

Cell type: Procambium, root
